# Guanine
Organism: Mus musculus

Receptors in cell-cell communication lists:
Slc29a2 (Equilibrative nucleoside transporter 2): listed by MEBOCOST; metabolite transporter